STMN1
Type: protein
Organism: Homo sapiens
Identifier: P16949
Protein name: Stathmin

Curated causal relations that act on it:
1. CDK1 (Cyclin-dependent kinase 1) up-regulates the activity of STMN1 by phosphorylation at Ser38 (SVPEFPLsPPKKKDL), Ser25 (QAFELILsPRSKESV).
  Evidence (PMID 8125092; Homo sapiens)
2. AURKA (Aurora kinase A) down-regulates the activity of STMN1 by phosphorylation.
  Evidence (PMID 33037191; Homo sapiens): Inhibition of AURKA activity activates stathmin function via reduced phosphorylation and facilitates microtubule destabilization in RB1 -/- cells, heavily impacting the bipolar spindle formation and inducing mitotic cell death selectively in RB1 -/- cells. Two serine phosphorylation sites, Ser16 and Ser63, in stathmin contain a consensus sequence for AURKA phosphorylation and the mutations in these two serine sites abolished stathmin phosphorylation by AURKA, suggesting that stathmin is a substrate of AURKA for phosphorylation xref , xref .
3. CAMK2A (Calcium/calmodulin-dependent protein kinase type II subunit alpha) down-regulates STMN1 by phosphorylation at Ser16 (KELEKRAsGQAFELI).
  Evidence (PMID 16982419; Homo sapiens, JURKAT cell): Involved in the regulation of the microtubule (mt) filament system by destabilizing microtubules. Prevents assembly and promotes disassembly of microtubules. In vitro, ser16 of recombinant human stathmin was phosphorylated also by purified cam kinase ii, and in vivo, cam kinase ii activity was indeed stimulated in cd2-triggered jurkat cells. Altogether, our results favor an association of cam kinase ii activity with costimulatory signals of t lymphocyte activation and phosphorylation of stathmin on ser16.
  Evidence (PMID 9686569; Homo sapiens, JURKAT cell): Involved in the regulation of the microtubule (mt) filament system by destabilizing microtubules. Prevents assembly and promotes disassembly of microtubules. In vitro, ser16 of recombinant human stathmin was phosphorylated also by purified cam kinase ii, and in vivo, cam kinase ii activity was indeed stimulated in cd2-triggered jurkat cells. Altogether, our results favor an association of cam kinase ii activity with costimulatory signals of t lymphocyte activation and phosphorylation of stathmin on ser16.
4. CAMK2B (Calcium/calmodulin-dependent protein kinase type II subunit beta) down-regulates STMN1 by phosphorylation at Ser16 (KELEKRAsGQAFELI).
  Evidence (PMID 9686569; Homo sapiens, JURKAT cell): Stimulation via cd2 activated multiple signal transduction pathways, resulting in phosphorylation of distinct sites of stathmin. Ser16 of recombinant human stathmin was phosphorylated also by purified cam kinase ii, and in vivo, cam kinase ii activity was indeed stimulated in cd2-triggered jurkat cells.
5. CAMK4 (Calcium/calmodulin-dependent protein kinase type IV) down-regulates STMN1 by phosphorylation at Ser16 (KELEKRAsGQAFELI).
  Evidence (PMID 7925472; Homo sapiens): Serine 16 of oncoprotein 18 is a major cytosolic target for the ca2+/calmodulin-dependent kinase-gr.
6. CDK5 (Cyclin-dependent kinase 5) down-regulates STMN1 by phosphorylation at Ser38 (SVPEFPLsPPKKKDL).
  Evidence (PMID 20630875; Homo sapiens): Involved in the regulation of the microtubule (mt) filament system by destabilizing microtubules. Prevents assembly and promotes disassembly of microtubules. The kinases involved in phosphorylating stmn ser-16 and ser-63 include camp-dependent protein kinase (pka) and pak1, whereas stmn ser-25 and ser-38 have been shown to be targets for proline-directed serine/threonine kinases such as cyclin-dependent kinases, erk1/2, and members of the p38 mapk subfamily.
7. ERK1/2 (protein family: MAPK3, MAPK1) down-regulates the activity of STMN1 by phosphorylation.
  Evidence (PMID 9731215; Homo sapiens, HEK-293 cell; inferred from 70% family members): Stress-induced stathmin phosphorylation is not de- pendent on ERK. Stathmin is also known to be phos- phorylated by ERK on Ser-25 and Ser-38 (17). Thus, it is possible that ERK phosphorylates stathmin in 293 cells In subsequent reports (28, 29) it was shown that phosphorylation of stathmin blocks its ability to destabilize MTs.
8. Gbeta (protein family: GNB5, GNB3, GNB1, GNB2, GNB4) down-regulates the activity of STMN1 by phosphorylation.
  Evidence (PMID 9731215; Homo sapiens, HEK-293 cell; inferred from 70% family members): Stress-induced stathmin phosphorylation is not de- pendent on ERK. Stathmin is also known to be phos- phorylated by ERK on Ser-25 and Ser-38 (17). Thus, it is possible that ERK phosphorylates stathmin in 293 cells In subsequent reports (28, 29) it was shown that phosphorylation of stathmin blocks its ability to destabilize MTs.
9. JNK (protein family: MAPK8, MAPK9, MAPK10) down-regulates STMN1 by phosphorylation.
  Evidence (PMID 20630875; Homo sapiens; inferred from 70% family members): Involved in the regulation of the microtubule (mt) filament system by destabilizing microtubules. Prevents assembly and promotes disassembly of microtubules. Here we show that in response to hyperosmotic stress, jnk phosphorylates a key cytoplasmic microtubule regulatory protein, stathmin (stmn), on conserved ser-25 and ser-38 residues. In in vitro biochemical studies, we identified stmn ser-38 as the critical residue required for efficient phosphorylation by jnk and identified a novel kinase interaction domain in stmn required for recognition by jnk. We revealed that jnk was required for microtubule stabilization in response to hyperosmotic stress.
10. MAPK1 (Mitogen-activated protein kinase 1) down-regulates STMN1 by phosphorylation at Ser38 (SVPEFPLsPPKKKDL).
  Evidence (PMID 20630875; Homo sapiens): Involved in the regulation of the microtubule (mt) filament system by destabilizing microtubules. Prevents assembly and promotes disassembly of microtubules. The kinases involved in phosphorylating stmn ser-16 and ser-63 include camp-dependent protein kinase (pka) and pak1, whereas stmn ser-25 and ser-38 have been shown to be targets for proline-directed serine/threonine kinases such as cyclin-dependent kinases, erk1/2, and members of the p38 mapk subfamily.
11. MAPK10 (Mitogen-activated protein kinase 10) down-regulates STMN1 by phosphorylation at Ser38 (SVPEFPLsPPKKKDL).
  Evidence (PMID 20630875; Homo sapiens): Involved in the regulation of the microtubule (mt) filament system by destabilizing microtubules. Prevents assembly and promotes disassembly of microtubules. Here we show that in response to hyperosmotic stress, jnk phosphorylates a key cytoplasmic microtubule regulatory protein, stathmin (stmn), on conserved ser-25 and ser-38 residues. In in vitro biochemical studies, we identified stmn ser-38 as the critical residue required for efficient phosphorylation by jnk and identified a novel kinase interaction domain in stmn required for recognition by jnk. We revealed that jnk was required for microtubule stabilization in response to hyperosmotic stress.
12. MAPK13 (Mitogen-activated protein kinase 13) down-regulates STMN1 by phosphorylation at Ser38 (SVPEFPLsPPKKKDL), Ser25 (QAFELILsPRSKESV).
  Evidence (PMID 8325880; Homo sapiens, T-lymphocyte): Serine 25 of oncoprotein 18 is a major cytosolic target for the mitogen-activated protein kinase.
  Evidence (PMID 8325880; Homo sapiens, T-lymphocyte): Serine 25 of oncoprotein 18 is a major cytosolic target for the mitogen-activated protein kinase The present study shows that the MAP kinase has a 20-fold preference for Ser25 as opposed to Ser38 of Op18, while cdc2 kinases have a 5-fold preference for the Ser38 residue.
  Evidence (PMID 8125092; Homo sapiens, T-lymphocyte, leukemia cell): Serine 25 of oncoprotein 18 is a major cytosolic target for the mitogen-activated protein kinase.
13. MAPK3 (Mitogen-activated protein kinase 3) down-regulates the activity of STMN1 by phosphorylation at Ser25 (QAFELILsPRSKESV), Ser38 (SVPEFPLsPPKKKDL).
  Evidence (PMID 9731215; Homo sapiens): Stress-induced stathmin phosphorylation is not de- pendent on ERK. Stathmin is also known to be phos- phorylated by ERK on Ser-25 and Ser-38 (17). Thus, it is possible that ERK phosphorylates stathmin in 293 cells In subsequent reports (28, 29) it was shown that phosphorylation of stathmin blocks its ability to destabilize MTs.
14. MAPK8 (Mitogen-activated protein kinase 8) down-regulates STMN1 by phosphorylation at Ser38 (SVPEFPLsPPKKKDL).
  Evidence (PMID 20630875; Homo sapiens): Involved in the regulation of the microtubule (mt) filament system by destabilizing microtubules. Prevents assembly and promotes disassembly of microtubules. Here we show that in response to hyperosmotic stress, jnk phosphorylates a key cytoplasmic microtubule regulatory protein, stathmin (stmn), on conserved ser-25 and ser-38 residues. In in vitro biochemical studies, we identified stmn ser-38 as the critical residue required for efficient phosphorylation by jnk and identified a novel kinase interaction domain in stmn required for recognition by jnk. We revealed that jnk was required for microtubule stabilization in response to hyperosmotic stress.
15. MAPK9 (Mitogen-activated protein kinase 9) down-regulates STMN1 by phosphorylation at Ser38 (SVPEFPLsPPKKKDL).
  Evidence (PMID 20630875; Homo sapiens): Involved in the regulation of the microtubule (mt) filament system by destabilizing microtubules. Prevents assembly and promotes disassembly of microtubules. Here we show that in response to hyperosmotic stress, jnk phosphorylates a key cytoplasmic microtubule regulatory protein, stathmin (stmn), on conserved ser-25 and ser-38 residues. In in vitro biochemical studies, we identified stmn ser-38 as the critical residue required for efficient phosphorylation by jnk and identified a novel kinase interaction domain in stmn required for recognition by jnk. We revealed that jnk was required for microtubule stabilization in response to hyperosmotic stress.
16. PAK1 (Serine/threonine-protein kinase PAK 1) down-regulates STMN1 by phosphorylation at Ser38 (SVPEFPLsPPKKKDL), Ser16 (KELEKRAsGQAFELI).
  Evidence (PMID 19162178; Homo sapiens): The hgf-induced wave2 transport, lamellipodia formation, stathmin/op18 phosphorylation at ser38 and binding to kinesin-wave2 complex, but not stathmin/op18 phosphorylation at ser25 and microtubule growth, were abrogated by pak1 inhibitor ipa-3
  Evidence (PMID 10913145; Homo sapiens): We find that, in vitro, pak1 phosphorylates op18/stathmin specifically at serine 16 and inactivates its catastrophe promoting activity in biochemical and time lapse microscopy microtubule assembly assays.
  Evidence (PMID 14645234; Homo sapiens): Pak1 phosphorylates op18/stathmin specifically at serine 16 and inactivates its catastrophe promoting activity in biochemical and time lapse microscopy microtubule assembly assays. Furthermore, phosphorylation of either serine 16 or 63 is sufficient to inhibit op18/stathmin in vitro.
17. PAK4 (Serine/threonine-protein kinase PAK 4) down-regulates the activity of STMN1 by phosphorylation at Ser16 (KELEKRAsGQAFELI).
  Evidence (PMID 20805321; Homo sapiens): Indeed, we show here that inactivating phosphorylation of the endogenous stathmin on serine-16 is also induced by the active PAK4 in mitotic egg extract and is likely to participate in the observed stabilization of the MT asters ( xref , right).
18. PRKACA (cAMP-dependent protein kinase catalytic subunit alpha) down-regulates STMN1 by phosphorylation at Ser63 (AAEERRKsHEAEVLK), Ser16 (KELEKRAsGQAFELI).
  Evidence (PMID 8125092; Homo sapiens): Phosphorylation of either serine 16 or 63 is sufficient to inhibit stathmin in vitro. Phosphorylation at ser-63 reduces tubulin binding 10-fold and suppresses the mt polymerization inhibition activity.
  Evidence (PMID 8376365; Homo sapiens): Phosphorylation at either ser(16) or ser(63) strongly reduced or abolished the ability of stathmin to bind to and sequester soluble tubulin and its ability to act as a catastrophe factor by directly binding to the microtubules. The known in vivo phosphorylation sites of stathmin are ser-16 and ser-63 for cyclic amp-dependent protein kinase (pka).
19. PRKCB (Protein kinase C beta type) down-regulates STMN1 by phosphorylation at Ser38 (SVPEFPLsPPKKKDL), Ser25 (QAFELILsPRSKESV).
  Evidence (PMID 7637391; Homo sapiens, leukemia cell): Op18 is multisite phosphorylated on four ser residues during mitosis;two of these ser residues, ser-25 and ser-38, are targets for cyclin-dependent protein kinases. our findings suggest that stathmin phosphorylation in reh6 cells could be in part mediated by pkc activation.
  Evidence (PMID 9271428; Homo sapiens): Op18 is multisite phosphorylated on four ser residues during mitosis;two of these ser residues, ser-25 and ser-38, are targets for cyclin-dependent protein kinases. our findings suggest that stathmin phosphorylation in reh6 cells could be in part mediated by pkc activation.
20. UHMK1 (Serine/threonine-protein kinase Kist) down-regulates STMN1 by phosphorylation at Ser38 (SVPEFPLsPPKKKDL).
  Evidence (PMID 19033656; Homo sapiens): This promigratory phenotype resulted from increased stathmin protein levels, caused by a lack of kis-mediated stathmin phosphorylation at serine 38 and diminished stathmin protein degradation.